Organism: Homo sapiens
Source: CORUM
Cell line: HEK293T cells
Purification: anti tag coimmunoprecipitation; pull down
Reference: PMID 11779507

Subunits (2):
- EPOR (erythropoietin receptor): Erythropoietin receptor; 2 copies
- JAK2 (Janus kinase 2): Tyrosine-protein kinase JAK2

Complex: EPOR-JAK2 complex
The erythropoietin receptor homodimer (EPOR) is constitutively associated with Janus tyrosine kinase 2 (Jak2) (PMID:14982882). It is assumed that only the EpoR-JAK2 complex is allowed to transit to the Golgi or escape retention to the ER from the Golgi (PMID:11779507).
Functions: erythropoietin receptor activity; endoplasmic reticulum; cytokine-mediated signaling pathway; response to erythropoietin; erythropoietin-mediated signaling pathway; regulation of erythrocyte differentiation
